MNXR204002: reaction in the MetaNetX namespace

Reaction: PMF (MNXM01) [side 1] + (4-hydroxyphenyl)acetaldehyde (MNXM479) [side 1] = PMF (MNXM01) [side 2] + (4-hydroxyphenyl)acetaldehyde (MNXM479) [side 2]
Mass and charge balanced. Transport between compartments.

The same reaction in each source database:
- VMH 4HOXPACDt2r: h [extracellular] + (4-hydroxyphenyl)acetaldehyde [extracellular] => h [cytosol] + (4-hydroxyphenyl)acetaldehyde [cytosol]
- VMH 4HOXPACDt2rpp: h [periplasm] + (4-hydroxyphenyl)acetaldehyde [periplasm] => h [cytosol] + (4-hydroxyphenyl)acetaldehyde [cytosol]
